Pathway: pentose phosphate pathway
Organism: Frankia casuarinae (strain DSM 45818 / CECT 9043 / HFP020203 / CcI3)

Class: Carbohydrate degradation

Sub-pathway: D-glyceraldehyde 3-phosphate and beta-D-fructose 6-phosphate from D-ribose 5-phosphate and D-xylulose 5-phosphate (non-oxidative stage)
Step 2 of 3: Transaldolase, gene tal (Francci3_1648), UniProt Q2JCG8, EC 2.2.1.2
  D-sedoheptulose 7-phosphate + D-glyceraldehyde 3-phosphate = D-erythrose 4-phosphate + beta-D-fructose 6-phosphate [RHEA:17053]
  Location: Cytoplasm
  Evidence for the pathway: by sequence model
